guanosine 2'-monophosphate (cpd23708) in ModelSEED biochemistry

formula C10H12N5O8P, charge -2, mass 363.0; SMILES Nc1nc2c(ncn2[C@@H]2O[C@H](CO)[C@@H](O)[C@H]2OP(=O)([O-])[O-])c(=O)[nH]1; InChIKey WTIFIAZWCCBCGE-UUOKFMHZSA-L

Synonyms: 2'-O-phosphonatoguanosine; guanosine 2'-phosphate(2-)

MetaCyc CPD-13025; ChEBI 74604

Formed in:
- H2O + 2',3'-Cyclic GMP => H+ + guanosine 2'-monophosphate (rxn17866, EC 3.1.4.37)
Consumed in:
- H2O + guanosine 2'-monophosphate <=> Phosphate + Guanosine (rxn47754)